PHO80 (SGD:S000005361)
GO-CAM causal activity model. Organism: Saccharomyces cerevisiae S288C.

Annotated activities:
- PHO80 has cyclin-dependent protein serine/threonine kinase regulator activity [direct assay: PMID 8108735]
- PHO80 acts in vacuole fusion, non-autophagic [mutant phenotype: PMID 27252384]
- PHO80 acts in regulation of protein localization [mutant phenotype: PMID 16455487]
- PHO80 acts in negative regulation of macroautophagy [mutant phenotype: PMID 20417603]
- PHO80 acts in negative regulation of calcium-mediated signaling [genetic interaction: PMID 16455487]
- PHO80 acts in negative regulation of phosphate metabolic process [genetic interaction: PMID 3915785]
- PHO80 acts in intracellular monoatomic cation homeostasis [mutant phenotype: PMID 20429018]
- PHO80 acts in negative regulation of transcription by RNA polymerase II [genetic interaction: PMID 3915785]
Other statements:
- PHO80 (located in nucleus) [direct assay: PMID 9853758]
- PHO80 (part of Pho85-Pho80 CDK-cyclin complex) [direct assay: PMID 8108735]
- PHO80 (part of cyclin-dependent protein kinase holoenzyme complex) [physical interaction: PMID 8108735]